Endocrine Disruptors
Mytilus galloprovincialis, Comparative Toxicogenomics Database, MeSH D052244

Endocrine Disruptors affects the expression of mRNA:
- CAT (PMID 18374427)

Endocrine Disruptors results in increased activity of protein:
- CAT (PMID 18374427)
